Ribonucleoside-diphosphate reductase 1

Organism: not recorded

Reactions catalysed
dADP + Thioredoxin Disulfide  + Water <=> Adenosine diphosphate + Thioredoxin
dGDP + Thioredoxin Disulfide  + Water <=> Guanosine diphosphate + Thioredoxin

Subunits
Ribonucleoside-diphosphate reductase (RRM1, UniProt F1MSF1), EC 1.17.4.1. Provides the precursors necessary for DNA synthesis. Catalyzes the biosynthesis of deoxyribonucleotides from the corresponding ribonucleotides.
Ribonucleotide reductase regulatory subunit M2 (RRM2, UniProt E1BI58)